Relations of Homo sapiens ARHGAP22 in Comparative Toxicogenomics Database, through Pathway Commons
Gene-to-gene relations here were derived automatically, often by joining two papers through a shared chemical. They need not mean that one gene acts on the other.

ARHGAP22 has its expression controlled by INS [PMID 28628672]; NOG [PMID 27188386].
ARHGAP22 is affected by 17beta-estradiol [PMID 31614463]; 2-palmitoylglycerol [PMID 37199045]; 3-isobutyl-1-methyl-7H-xanthine [PMID 28628672]; 3-methylcholanthrene [PMID 20348232]; 4,4'-sulfonyldiphenol [PMID 31601247]; Aflatoxin B2 alpha [PMID 30157460]; Copper [PMID 20971185]; Dasatinib [PMID 20579391]; FR900359 [PMID 37730182]; aflatoxin B1 [PMID 30157460]; aldehyde [PMID 25014914]; all-trans-retinoic acid [PMID 23724009]; benzo[a]pyrene [PMID 20064835, 27901495]; benzo[a]pyrene diol epoxide I [PMID 20382639]; bisphenol A [PMID 28628672, 31601247]; bisphenol F [PMID 31601247]; butanal [PMID 26079696]; cisplatin [PMID 19561079, 27392435]; cobalt dichloride [PMID 22941251]; dexamethasone [PMID 22733784, 25047013, 28628672]; dorsomorphin [PMID 27188386]; fulvestrant [PMID 31601247]; hydrogen peroxide [PMID 20044591]; indometacin [PMID 28628672]; lead(0) [PMID 19921347].
ARHGAP22 is affected by pentanal [PMID 26079696]; phenylmercury acetate [PMID 26272509, 27188386]; potassium chromate [PMID 22714537]; propanal [PMID 26079696]; silicon dioxide [PMID 25895662]; sodium arsenite [PMID 28589171, 29301061]; sodium dichromate [PMID 17685462]; temozolomide [PMID 31758290]; testosterone [PMID 33359661]; triclosan [PMID 30510588]; valproic acid [PMID 17292431, 24935251, 25979313, 29154799]; zoledronic acid [PMID 24714768].
ARHGAP22 is in a complex with AHR.